Causal activity model. Organism: Xenopus laevis.

1. activity of polr3e.L [PMID 33819264]
   is causally upstream of or within face development [PMID 33819264]
2. activity of polr3e.L [PMID 33819264]
   is causally upstream of or within forebrain development [PMID 33819264]
3. activity of polr3e.L [PMID 33819264]
   is causally upstream of or within midbrain development [PMID 33819264]
4. activity of mosmo.L [PMID 33819264]
   is causally upstream of or within face development [PMID 33819264]
5. activity of mosmo.L [PMID 33819264]
   is causally upstream of or within forebrain development [PMID 33819264]
6. activity of mosmo.L [PMID 33819264]
   is causally upstream of or within midbrain development [PMID 33819264]
7. activity of cdr2.L [PMID 33819264]
   is causally upstream of or within face development [PMID 33819264]

Gene products: cdr2.L, mosmo.L, polr3e.L

Model: XB-ART-57992: [Functional assessment of the "two-hit" model for neurodevelopmental defects in Drosophila and X. laevis.] PMID:33819264